Pathway: dUMP biosynthesis
Organism: Mycolicibacterium paratuberculosis (strain ATCC BAA-968 / K-10) (Mycobacterium paratuberculosis)

Class: Pyrimidine metabolism

Sub-pathway: dUMP from dCTP
Step 1 of 1: dCTP deaminase, dUMP-forming, gene dcd (MAP_3820), UniProt Q73T98, EC 3.5.4.30
  dCTP + 2 H2O = dUMP + NH4(+) + diphosphate [RHEA:19205]
  Function: Bifunctional enzyme that catalyzes both the deamination of dCTP to dUTP and the hydrolysis of dUTP to dUMP without releasing the toxic dUTP intermediate.
  Evidence for the pathway: by sequence model

Sub-pathway: dUMP from dCTP (dUTP route)
Step 2 of 2: Deoxyuridine 5'-triphosphate nucleotidohydrolase, gene dut (MAP_2814c), UniProt P61910, EC 3.6.1.23
  dUTP + H2O = dUMP + diphosphate + H(+) [RHEA:10248]
  Cofactors: Mg(2+)
  Evidence for the pathway: by sequence model
